Caption: Integrated tryptophan metabolism regulates host physiology and gut microbiota. Dietary tryptophan can be metabolized by host and gut microorganism that could modulate local and distant host physiological functions, including immune homeostasis and barrier physiology. Tryptophan metabolism plays an important role in neurobiological functions, immune responses and inflammatory mechanisms. Peripheral production of serotonin by enterochromaffin cells is also under the influence of the gut microorganism. Gut microbiota-derived tryptophan metabolite serotonin has a variety of local effects. Tryptophan is converted by gut microorganism into AHR ligands that regulated AHR signaling that maintained immune homeostasis, epithelial function, resistance to pathogens and xenobiotics metabolism. Gut microbiota has an indirectly effect on central serotoninergic pathways by regulating tryptophan and tryptamine availability
Paper: Tryptophan metabolism as a target in gut microbiota, ageing and kidney disease. Hua Miao, et al. Int J Biol Sci. 2025;21(10). PMC12320236, F1
Pathway figure: Integrated tryptophan metabolism regulates host physiology and gut microbiota
